Organism: Arabidopsis thaliana
Source: ATRM (Arabidopsis Transcriptional Regulatory Map)

Activated targets (4):
- AP1 (AT1G69120), K-box region and MADS-box transcription factor family protein: PMID 10323860, 9878633
- PHB (AT2G34710), Homeobox-leucine zipper family protein / lipid-binding START domain-containing protein: PMID 18184731
- SHP2 (AT2G42830), K-box region and MADS-box transcription factor family protein: PMID 17023565
- AGL8 (AT5G60910), AGAMOUS-like 8: PMID 17023565, 16192305, 19052256

Repressed targets (1):
- AG (AT4G18960), K-box region and MADS-box transcription factor family protein: PMID 16714408

Regulon: AFO regulon
Regulator gene: AT2G45190, Plant-specific transcription factor YABBY family protein
